Organism: Homo sapiens
Source: CollecTRI2
Regulator class: candidate transcription cofactor
Content: signed links from curated resources and from text mining of abstracts (ExTRI2); counts in brackets are statements of an increase or a decrease

Activated targets (1):
- USF1 (upstream transcription factor 1): ExTRI2; PMID 34140779

Repressed targets (1):
- MEIS2 (Meis homeobox 2): ExTRI2; PMID 30190278

Targets with no sign in the literature, given a positive sign by the database's default rules (7):
- AUTS2 (activator of transcription and developmental regulator AUTS2): ExTRI2; PMID 30953002
- CCNB1 (cyclin B1): ExTRI2; PMID 33485844
- CCND1 (cyclin D1): ExTRI2; PMID 33485844
- CDC42 (cell division cycle 42): ExTRI2; PMID 33485844
- CDK4 (cyclin dependent kinase 4): ExTRI2; PMID 33485844
- RHOA (ras homolog family member A): ExTRI2; PMID 33485844
- RHOC (ras homolog family member C): ExTRI2; PMID 33485844

Regulator: PCGF3 (polycomb group ring finger 3)
